Relations of Homo sapiens RASGRP4 in Comparative Toxicogenomics Database, through Pathway Commons
Gene-to-gene relations here were derived automatically, often by joining two papers through a shared chemical. They need not mean that one gene acts on the other.

RASGRP4 has its expression controlled by INS [PMID 28628672].
RASGRP4 is affected by 3-isobutyl-1-methyl-7H-xanthine [PMID 28628672]; CGP 52608 [PMID 28238834]; all-trans-retinoic acid [PMID 33167477]; benzo[a]pyrene [PMID 21569818, 27901495, 30453624]; bisphenol A [PMID 28628672]; crocidolite asbestos [PMID 17331233]; dexamethasone [PMID 28628672]; indometacin [PMID 28628672]; nickel atom [PMID 24768652, 25583101]; ozone [PMID 35430440].
RASGRP4 is in a complex with RORA.